MNXR100881: Isethionic acid exchange

Reaction: 2-hydroxyethane-1-sulfonate [side 1] = 2-hydroxyethane-1-sulfonate [side 2]
Mass and charge balanced. Transport between compartments.
Compounds:
- 2-hydroxyethane-1-sulfonate (MNXM1630; chebi:61904), C2H5O4S, charge -1, SMILES O=S(=O)([O-])CCO

The same reaction in each source database:
- BiGG EX_isetac_e (Isethionic acid exchange): Isethionic acid [model boundary] = Isethionic acid [extracellular]
- BiGG EX_istnt_e (Isethionate exchange): Isethionate C2H5O4S [model boundary] = Isethionate C2H5O4S [extracellular]
- BiGG ISETACtex (Isethionate transport via diffusion (extracellular to periplasm)): Isethionic acid [periplasm] = Isethionic acid [extracellular]
- MetaCyc TRANS-RXN-511: isethionate [inside] => isethionate [outside]
- ModelSEED rxn08759 (isethionate transport via diffusion (extracellular to periplasm); ISETACtex; isethionate transport via diffusion): Isethionate [inside] = Isethionate [outside]
- VMH ISETACtex: Isethionic acid [extracellular] => Isethionic acid [periplasm]
